Enzyme: 1,2-dehydroreticulinium reductase (NADPH)
EC 1.5.1.27
Class: Oxidoreductases > Acting on the CH-NH group of donors > With NAD+ or NADP+ as acceptor
Systematic name: (R)-reticuline:NADP+ oxidoreductase
Also called: 1,2-dehydroreticulinium ion reductase

Reaction
  (R)-reticuline + NADP+ = 1,2-dehydroreticulinium + NADPH + H+

Reactions in KEGG
  (R)-Reticuline + NADP+ <=> 1,2-Dehydroreticuline + NADPH (R04695)

Substrates
  (R)-reticuline; NADP+

Products
  1,2-dehydroreticulinium; NADPH; H+

Pathways
  Isoquinoline alkaloid biosynthesis (map00950)
  Metabolic pathways (map01100)
  Biosynthesis of secondary metabolites (map01110)

Comment
  Reduces the 1,2-dehydroreticulinium ion to (R)-reticuline, which is a direct precursor of morphinan alkaloids in the poppy plant. The enzyme does not catalyse the reverse reaction to any significant extent under physiological conditions.

Orthologs
  1,2-dehydroreticuline synthase/reductase (REPI, K22093)

History
  EC 1.5.1.27 created 1999, modified 2004

References
  De-Eknamkul W and Zenk MH. Purification and properties of 1,2-dehydroreticulinium reductase from Papaver somniferum seedlings. Phytochemistry 31:813-821 (1992)
